acetyl-[ACP] + malonyl-[ACP] + H(+) = 3-oxobutanoyl-[ACP] + holo-[ACP] + CO2
Rhea reaction RHEA:41800

Participants:
- acetyl-[ACP]: GENERIC:9621; reactive part O-(S-acetylpantetheine-4'-phosphoryl)-L-serine residue (CHEBI:78446)
- malonyl-[ACP]: GENERIC:9623; reactive part O-(S-malonylpantetheine-4'-phosphoryl)-L-serine residue (CHEBI:78449)
- H(+) [hydron]: CHEBI:15378; formula H, charge 1; SMILES [H+]
- 3-oxobutanoyl-[ACP]: GENERIC:9625; reactive part O-(S-3-oxobutanoylpantetheine-4'-phosphoryl)-L-serine residue (CHEBI:78450)
- holo-[ACP]: GENERIC:9685; reactive part O-(pantetheine-4'-phosphoryl)-L-serine residue (CHEBI:64479)
- CO2 [carbon dioxide]: CHEBI:16526; formula CO2, charge 0; SMILES O=C=O
Reaction SMILES (left to right): *N[C@@H](COP(=O)([O-])OCC(C)(C)[C@@H](O)C(=O)NCCC(=O)NCCSC(C)=O)C(*)=O.*N[C@@H](COP(=O)([O-])OCC(C)(C)[C@@H](O)C(=O)NCCC(=O)NCCSC(=O)CC(=O)[O-])C(*)=O.[H+]>>*N[C@@H](COP(=O)([O-])OCC(C)(C)[C@@H](O)C(=O)NCCC(=O)NCCSC(=O)CC(C)=O)C(*)=O.*N[C@@H](COP(=O)([O-])OCC(C)(C)[C@@H](O)C(=O)NCCC(=O)NCCS)C(*)=O.O=C=O
Status: approved, chemically balanced.
Gene Ontology function: GO:0004315 3-oxoacyl-[acyl-carrier-protein] synthase activity
Specific form of: a fatty acyl-[ACP] + malonyl-[ACP] + H(+) = a 3-oxoacyl-[ACP] + holo-[ACP] + CO2 (RHEA:22836)

Enzymes curated in Swiss-Prot (5 proteins, 5 organisms):
- Homo sapiens (Human): FASN, Fatty acid synthase (P49327; physiological direction left-to-right; experimental; PMID:7567999, PMID:8962082, PMID:9356448)
- Rattus norvegicus (Rat): Fasn, Fatty acid synthase (P12785; physiological direction left-to-right; experimental; PMID:8250834)
- Bos taurus (Bovine): FASN, Fatty acid synthase (Q71SP7; physiological direction left-to-right; curator inference; PMID:16772574)
- Gallus gallus (Chicken): FASN, Fatty acid synthase (P12276; physiological direction left-to-right; by similarity)
- Mus musculus (Mouse): Fasn, Fatty acid synthase (P19096; physiological direction left-to-right; curator inference; PMID:31811668)

Literature: PMID:7567999, PMID:8962082, PMID:6112225
